MNXR185748: reaction in the MetaNetX namespace

Reaction: 1-hexadecanoyl-2-[(9Z)-hexadec-9-enoyl]-sn-glycero-3-phosphate (MNXM1106926) + ACP (MNXM740696) = O-(S-9Z-hexadecenoylpantetheine-4'-phosphoryl)-L-serine residue (MNXM5881) + 1-hexadecanoyl-sn-glycero-3-phosphate (MNXM732965)
Not balanced or not checked.

The same reaction in each source database:
- ModelSEED rxn44479: 1-Palmitoylglycerol 3-phosphate + Palmitoleoyl-ACPs = ACP + 1-hexadecanoyl-2-(9Z-hexadecenoyl)--sn-glycerol-3-phosphate
